Organism: Homo sapiens
Assembly: Heterodimer

Components:
- FOXP4 (Forkhead box protein P4, UniProt Q8IVH2), 1 copy
- FOXP1 (Forkhead box protein P1, UniProt Q9H334), 1 copy

Evidence: physical interaction evidence used in manual assertion (ECO:0000353); intact:EBI-26615459
References: PMID 25027557, PMID 37485372

Complex: FOXP1-FOXP4 transcription factor complex
Complex Portal accession: CPX-8804

Transcriptional regulator with a role in the development of the central nervous system, regulating transcription of genes involved in early neuronal development mainly through transcriptional repression.

Properties: Forms an intertwined, domain-swapped dimer in the absence of DNA. FOXP dimers can bind two separate DNA sites.

Gene Ontology: core promoter sequence-specific DNA binding (GO:0001046); negative regulation of DNA-templated transcription (GO:0045892); DNA-binding transcription factor activity, RNA polymerase II-specific (GO:0000981); transcription regulator complex (GO:0005667); nucleus (GO:0005634)